Organism: Homo sapiens

Regulation collected from pathway and interaction resources:
AR (Androgen receptor) regulates transcription of [this gene product] [HTRIdb; PMID 20610535]
FOXP3 (Forkhead box protein P3) regulates transcription of [this gene product] [HTRIdb; PMID 20554955]
Binding partners, no direction known: GRN [HuRI, IntAct; PMID 32296183, 32814053]; NOTCH2NLA [HuRI, IntAct; PMID 25416956, 31515488]

Intercellular roles and location: intracellular

Target: GNE
Identifier: Q9Y223
Protein name: Bifunctional UDP-N-acetylglucosamine 2-epimerase/N-acetylmannosamine kinase